Toward improved terpenoids biosynthesis: strategies to enhance the capabilities of cell factories
Toward improved terpenoids biosynthesis: strategies to enhance the capabilities of cell factories. Eric Fordjour, et al. Bioresour Bioprocess. 2022 Dec;9(1):6. PMC10992668, F1

The MVA pathway and MEP pathway for isoprenoids biosynthesis. The isoprenoid biosynthetic pathway can be grouped into the central carbon pathway, upstream isoprenoid pathway, and downstream isoprenoid pathway. PEP, phosphoenolpyruvate; HMG-CoA, S-3-hydroxy-3-methylglutaryl-CoA; DXP, 1-deoxy-d-xylulose 5-phosphate; MEP, 2-C-methyl-d-erythritol 4-phosphate; CDP-ME, 4-(cytidine 5ʹ-diphospho)-2-C-methyl-d-erythritol; CDP-ME2P, 2-phospho-4-(cytidine 5ʹ-diphospho)-2-C-methyl-d-erythritol; MEcPP, 2-C-methyl-d-erythritol 2,4-cyclodiphosphate; HMBPP, 1-hydroxy-2-methyl-2-butenyl 4-diphosphate; IPP, isopentenyl diphosphate; DMAPP, dimethylallyl diphosphate; GPP, geranyl pyrophosphate; NPP, neryl pyrophosphate; FPP, farnesyl pyrophosphate; GGPP, geranylgeranyl pyrophosphate; CCP, central carbon pathway; C5, hemiterpenoids; C10, monoterpenoids; C15, sesquiterpenoids; C20, diterpenoids; C30, triterpenoids; C40, tetraterpenoids

Text mining of the figure suggests these Homo sapiens genes: MSX2, C5, POMC, PLAC8, CNOT11, CTSL, NLN, CRYGD, TFPI, CARD16, PAEP, PREP, PTPN22
